Reaction: Phosphate + 2',5'-Dideoxyadenosine <-> Adenine + 2,5-Dideoxy-D-ribose 1-phosphate (SABIO-RK)

Homo sapiens: S-methyl-5'-thioadenosine phosphorylase (EC 2.4.2.28), MTAP (Q13126). Source: Purification and characterization of 5'-deoxy-5'-methylthioadenosine (MTA) phosphorylase from human liver (PMID 1903946).
  2',5'-Dideoxyadenosine + Phosphate => 2,5-Dideoxy-D-ribose 1-phosphate + Adenine; tissue liver; pH 7.4, 37 °C; Km(2',5'-Dideoxyadenosine) 9e-06 ± 1e-06 M